Pathway figure: An overview of the early steps of the peptidoglycan biosynthetic pathway, highlighting the role of the glmM gene product (phosphoglucosamine mutase) in the production of the critical precursor UDP-N-acetylglucosamine
Paper: Crystal Structure of Bacillus anthracis Phosphoglucosamine Mutase, an Enzyme in the Peptidoglycan Biosynthetic Pathway . Ritcha Mehra-Chaudhary, et al. J Bacteriol. 2011 Aug;193(16):4081-4087. PMC3147701, F1

Caption: An overview of the early steps of the peptidoglycan biosynthetic pathway, highlighting the role of the glmM gene product (phosphoglucosamine mutase) in the production of the critical precursor UDP-N-acetylglucosamine. PNGM catalyzes the reversible conversion of glucosamine-6-phosphate to glucosamine-1-phosphate in this pathway, via a bis-phosphorylated intermediate glucosamine-1,6-bis-phosphate (not shown). Adapted from reference .
